A compound

[Properties]
- Formula: C2H6O2S
- Exact mass: 94.0089
- Mol weight: 94.14

[Reactions]
- Dimethyl sulfoxide + H2O + NAD+ <=> this compound + NADH + H+ (R09498, EC 1.8.1.17)
- this compound + 2 Reduced FMN + 2 Oxygen <=> Methanesulfonic acid + Formaldehyde + 2 FMN + 2 H2O (R10203, EC 1.14.14.35)
- this compound + Reduced FMN + Oxygen <=> Methanesulfinic acid + Formaldehyde + FMN + H2O (R11457, EC 1.14.14.35)
- Dimethyl sulfoxide + NADH + H+ + Oxygen <=> this compound + NAD+ + H2O (R12320, EC 1.14.13.245)

[Pathways]
- Sulfur metabolism (map00920)
- Metabolic pathways (map01100)
- Microbial metabolism in diverse environments (map01120)

Name of this compound: Dimethyl sulfone
KEGG compound C11142
Also called: Sulfonylbismethane

[Cross-references]
- CAS: 67-71-0
- PubChem: 13324
- NIKKAJI: J1.412E
